Pathway figure: DNA damage stress induced the release of immunomodulatory cargoes through EVs
Paper: Extracellular vesicles and immunogenic stress in cancer. Qi Wu, et al. Cell Death Dis. 2021 Oct;12(10):894. PMC8486873, F3
Possible Homo sapiens genes, matched automatically to the figure's text: MIR1246, CGAS, IRF3, IL1B

Caption: In DDR, P53 activated the tumor suppressor-activated pathway 6 (TSAP6) to increase the secretion of exosomes. Additionally, mutant P53 can selectively increase the release of miR-1246-enriched exosomes. And these miR-1246-enriched exosomes contribute to anti-inflammatory immunosuppression by inducing high levels of TGF-β activity. As a stress reaction, senescence enhanced the biosynthesis of exosome-like vesicles, and further several highly reactive agents were liberated via EVs. When cellular DNA damages appeared, EVs secretion contributed to maintain intercellular homeostasis via excreting the harmful cytoplasmic DNA fragments. dsDNA and mtDNA can upregulate the expressions of type I IFNs by activating cGAS/STING pathway. Additionally, exoDNA can be absorbed by innate immune cells in the intestine to stimulate the activation of the inflammasome and then enhance the secretion of IL-18 and IL-1β. RN7SL1 activates RIG-I in immune cells to accelerate the tumor growth. Importantly, dsRNA is deemed as a contributor of anti-cancer immunity since it recruits T cells into the tumor microenvironment through increasing the secretion of TLR3-dependent cytokines including type I IFN and CXCL10.
